A compound

Properties:
- Formula: C10H16N2O7
- Exact mass: 276.0958
- Mol weight: 276.24

Reactions:
- C20911 <=> this compound (R10885)
- this compound <=> C20913 (R10886)

Pathways:
- Monobactam biosynthesis (map00261)

The compound described above: C20912
KEGG compound C20912
Also called: Tabtoxin biosynthesis intermediate 2

Cross-references:
- PubChem: 254741375
- ChEBI: 138810
